Compound: (S)-1,2-Epoxypropane
KEGG compound C11507

[Properties]
  Formula: C3H6O
  Exact mass: 58.0419
  Mol weight: 58.08

[Reactions]
  Propylene + NADH + H+ + Oxygen <=> (S)-1,2-Epoxypropane + NAD+ + H2O (R05730, EC 1.14.13.69)
  (S)-2-Hydroxypropyl-CoM <=> (S)-1,2-Epoxypropane + Coenzyme M (R05762, EC 4.4.1.23)

[Cross-references]
  CAS: 16088-62-3
  PubChem: 13677
  NIKKAJI: J1.315C
